Text mining of the figure suggests these Homo sapiens genes: PINK1, PRKN, SNCA, LRRK2, PARK7, FBXO7, VPS35, VPS13C

Caption: A large group of genes associated with familial and sporadic PD are strongly linked to macroautophagy, chaperone-mediated autophagy, mitophagy, and downstream lysosomal function. Macroautophagy, the main route of cellular degradation, is initiated from an isolated membrane (phagophore) forming the double membraned autophagosome to sequester cytosolic material. Subsequent fusion of autophagosomes with lysosomes forms the autolysosome for hydrolase-mediated degradation of its contents. In chaperone-mediated autophagy, the cytosolic chaperone protein HSC70 targets and translocates unfolded proteins directly to lysosomes through binding to the lysosomal receptor LAMP2A. Compared to non-selective/bulk macroautophagy, selective mitophagy labels only damaged mitochondria for downstream autophagic degradation. See text for more detailed description of PD gene-mediated effects on various types and steps of the autophagic-lysosomal pathway.
Paper: Autophagy in Parkinson’s disease. Xu Hou, et al. J Mol Biol. ;432(8):2651-2672. PMC7211126, Figure 1
Pathway figure: Schematic depiction of PD-related genes associated with different autophagy pathways
